Pathway figure: Working model of the mechanical response pathway by which pressure and shear stimulate tumor cell adhesion
Paper: Biological impact of mechanical stimuli on tumor metastasis. David H. Craig, et al. Cell Cycle. ;8(6):828-831. PMC5700767, Figure 1

Caption: Working model of the mechanical response pathway by which pressure and shear stimulate tumor cell adhesion. FAK is activated in response to mechanical stimuli through a dual signaling pathway requiring an intact cytoskeleton, α-actinin and paxillin as well as cytoskeleton-independent activation of Src. FAK and Src co-localize to β1-integrin heterodimers in an Akt- and α-actinin-dependent manner, respectively. FAK-Src complex formation and signaling stimulates PI3K-dependent activation of ILK, resulting in β1-integrin phosphorylation and conformational activation, increasing substrate binding affinity.
